cytidylyl copper-molybdenum cofactor biosynthesis (MetaCyc pathway; reactions matched in BKMS-react)

- no enzyme assigned: cytidylyl molybdenum cofactor (trioxo) + sulfur(0) + ATP + electron-transfer quinol = cytidylyl molybdenum cofactor (sulfo-dioxo) + electron-transfer quinone + ADP + phosphate
   note: natural substrates, protein
   ids: MetaCyc RXN-21549
- no enzyme assigned: electron-transfer quinol + CoxE-[CoxF-Cu2+] = electron-transfer quinone + CoxE-[CoxF-Cu+]
   note: natural substrates
   ids: MetaCyc RXN-21555
- no enzyme assigned: phytate + Cu2+ = CuII-phytate
   note: natural substrates
   ids: MetaCyc RXN-21551
- no enzyme assigned: CoxE-[CoxF-Cu+] + [aerobic carbon monoxide dehydrogenase]-L-cysteine + cytidylyl molybdenum cofactor (sulfo-dioxo) = cytidylyl copper-molybdenum cofactor + CoxE protein + CoxF protein
   note: natural substrates, protein
   ids: MetaCyc RXN-21554
- no enzyme assigned: CuII-phytate + CoxF protein + H2O = [CoxF]-bound-Cu2+ + D myo-inositol penta kis phosphate + phosphate
   note: natural substrates, protein
   ids: MetaCyc RXN-21552
- no enzyme assigned: CoxE protein + [CoxF]-bound-Cu2+ = CoxE-[CoxF-Cu2+]
   note: natural substrates, protein
   ids: MetaCyc RXN-21553
Gene names in square brackets are Swiss-Prot proteins with that EC number.